MNXR197875: O-Acetyl-L-serine acetate-lyase (adding N6-substituted adenine)

Reaction: trans-zeatin + O-acetyl-L-serine = H(+) + acetate + L-lupinate
Mass and charge balanced.
EC numbers: 2.5.1.50 (zeatin 9-aminocarboxyethyltransferase)

The same reaction in each source database:
- MetaCyc BETA-9-CYTOKININ-ALANINE-SYNTHASE-RXN: trans-zeatin + O-acetyl-L-serine => H+ + acetate + lupinate
- ModelSEED rxn02247 (O-Acetyl-L-serine acetate-lyase (adding N6-substituted adenine); 3-O-acetyl-L-serine:zeatin 2-amino-2-carboxyethyltransferase; O-acetyl-L-serine acetate-lyase (adding N6-substituted adenine); O3-acetyl-L-serine:zeatin 2-amino-2-carboxyethyltransferase; R03133; beta-(9-cytokinin)-alanine synthase; beta-(9-cytokinin)alanine synthase; lupinate synthetase; lupinic acid synthase; lupinic acid synthetase; zeatin 9-aminocarboxyethyltransferase): Zeatin + O-Acetyl-L-serine = Acetate + H+ + Lupinate
